FBXO30: pathway-derived functional interactions
Reactome functional interaction network. Organism: Homo sapiens.

- FBXO30 acts on [catalysis, same complex, shared input] UBE2A.
- FBXO30 acts on and is acted on by [catalysis, same complex, shared input] CCDC22, COMMD1, CUL1, DCUN1D3, RBX1, RPS27A, SKP1, UBA52, UBB, UBC.
- FBXO30 acts on and is acted on by [catalysis, shared input] BTRC, CCNF, DTX3L, FBXL12, FBXL13, FBXL14, FBXL15, FBXL16, FBXL18, FBXL19, FBXL20, FBXL21P, FBXL22, FBXL3, FBXL4, FBXL5, FBXL7, FBXL8, FBXO10, FBXO11, FBXO15, FBXO17, FBXO2, FBXO21, FBXO22, FBXO27, FBXO31, FBXO32, FBXO4, FBXO40, FBXO41, FBXO44, FBXO6, FBXO7, FBXO9, FBXW10, FBXW11, FBXW12, FBXW2, FBXW4, FBXW5, FBXW7, FBXW8, FBXW9, HECTD2, HERC5, HERC6, HUWE1, LMO7, LONRF1, MIB2, MYLIP, NEDD4L, RBBP6, RBCK1, RLIM, RNF114, RNF115, RNF144B, RNF19A, RNF19B, RNF213, RNF217, SIAH1, SIAH2, SKP2, SMURF2, SPSB1, TRIM21, TRIM36, TRIM69, TRIP12, UBR2, UNKL, WSB1, ZNRF1, ZNRF2.
- FBXO30 is acted on by [catalysis, inhibition, same complex, shared input] DCUN1D1, NEDD8, UBE2M.
- FBXO30 is acted on by [catalysis] COPS2, COPS3, COPS4, COPS5, COPS6, COPS7A, COPS7B, COPS8, GPS1.
- FBXO30 is functionally linked, without direction, to [same complex, shared input] CAND1.